Flavonoid biosynthesis pathway analysis in transgenic tomato and tobacco
Engineering of the Flavone Rutinoside Biosynthetic Pathway Enables Production of Diosmin, a Venoactive Compound in Solanum lycopersicum and Nicotiana tabacum
. Qianle Zhang, et al. Plant Biotechnol J. 2026 Apr;24(4). PMC13140687, F7

Flavonoid biosynthesis pathway analysis in transgenic tomato and tobacco. Naringenin and eriodictyol are present in tomato and tobacco. These were transformed using Agrobacterium tumefaciens to express four genes (FNSII, OMT, GlcT and RhaT), ultimately producing the target products (isohoifolin, linarin and diosmin). Only diosmin was detected in the transgenic tomato, whereas both isohoifolin and linarin were detected in the transgenic tobacco. Green arrows represent the biosynthetic pathways in transgenic tobacco, and red arrows represent the biosynthetic pathways in transgenic tomato. The chrysanthemum background shows the genes used in this study, the tobacco background shows the relevant genes originally present in tobacco, and the tomato background shows the relevant genes originally present in tomato
